Aurora B-INCENP protein kinase complex
Organism: Saccharomyces cerevisiae S288C
Source: CYC2008 curated catalogue

Subunits:
1. IPL1
2. SLI15

Method: Affinity Capture-Western
References: PMID 10385519